PARP10
Organism: Homo sapiens
Identifier: Q53GL7
Protein name: Protein mono-ADP-ribosyltransferase PARP10

Regulation collected from pathway and interaction resources:
- CCNE2+CDK2 complex activates PARP10 [SIGNOR; PMID 16455663]
- PLK1 (Serine/threonine-protein kinase PLK1) activates PARP10 [PhosphoSite, REACH, SIGNOR; PMID 32060423]
- Signalling regulators without a cited paper, each acts on PARP10: CDK2 [PhosphoSite, iPTMnet]
- Phosphorylation at Thr101 by CDK2 [PhosphoSite, SIGNOR; PMID 16455663]; CCNE2 [PhosphoSite, SIGNOR; PMID 16455663]
- Phosphorylation at Thr601 by PLK1 [PhosphoSite, REACH, SIGNOR; PMID 32060423]

Intercellular roles and location: intracellular